Possible Homo sapiens genes, matched automatically to the figure's text: IL6, TNF, TLR4

Caption: The IRE1α-XBP1 pathway of the UPR in CF. Activation of the IRE1α-XBP1 pathway in macrophages leads to splicing of XBP1 (XBP1s) which activates transcription of genes involved in inflammation, protein folding, autophagy and metabolism. In CF macrophages malfunctioning and accumulation of the misfolded CFTR induces a perpetual ER stress, leading to heightened levels in metabolic functions and chronic low-grade inflammation. TLR4 activation, through LPS, leads to a hyper-inflammatory/metabolic response through XBP1s exacerbating the inflammatory response.
Paper: Metabolic Reprograming of Cystic Fibrosis Macrophages via the IRE1α Arm of the Unfolded Protein Response Results in Exacerbated Inflammation. Samuel Lara-Reyna, et al. Front Immunol. 2019;10:1789. PMC6687873, F7
Pathway figure: IRE1Alpha-XBP1 pathway of the UPR in CF
